iCW773R: Glutamate metabolism
Organism: Corynebacterium glutamicum ATCC 13032
5 reactions and 6 genes.
The model file names no subsystems; reactions are grouped by the subsystem or pathway that their identifiers have in BiGG, VMH, KEGG or MetaCyc, so a group may be only a fragment of its pathway.

1. glutamate dehydrogenase (NADP) (GLUDy), EC 1.4.1.4
   2-Oxoglutarate + H+ + NADPH + Ammonium → L-Glutamate + H2O + NADP+  (cytosol)
   Genes: gdhA [Cgl2079]

2. glutamine synthetase (GLNS), EC 6.3.1.2
   ATP + L-Glutamate + Ammonium → ADP + L-Glutamine + H+ + Phosphate  (cytosol)
   Genes: glnA [Cgl2214] or CGL_RS11045 [Cgl2229]

3. glutaminase (GLUN), EC 3.5.1.2
   L-Glutamine + H2O → L-Glutamate + Ammonium  (cytosol)
   Genes: CGL_RS12315 [Cgl2482]

4. Glutamate Decarboxylase (GLUDC), EC 4.1.1.15
   L-Glutamate + H+ → 4-Aminobutanoate + CO2  (cytosol)

5. glutamate synthase (NADPH) (GLUSy), EC 1.4.1.13
   2-Oxoglutarate + L-Glutamine + H+ + NADPH → 2 L-Glutamate + NADP+  (cytosol)
   Genes: gltB [Cgl0184] and CGL_RS00965 [Cgl0185]

Genes: glnA, CGL_RS11045, gdhA, CGL_RS12315, gltB, CGL_RS00965